A KEGG ortholog group

[Functional classification]
KEGG Orthology (KO) > Brite Hierarchies > Protein families: genetic information processing > Mitochondrial biogenesis
Mitochondrial biogenesis > Mitochondrial DNA transcription, translation, and replication factors > Mitochondrial DNA replication factors > Mitochondrial DNA maintenance factors

Name of this ortholog: nuclease EXOG, mitochondrial
KEGG ortholog K15050
Symbol: EXOG

[Genes in model organisms]
Homo sapiens (human): EXOG
Mus musculus (house mouse): Exog
Rattus norvegicus (rat): Exog

[Cross-references]
GO: 0008409 0004519

[References]
Daigo Y et al. Characterization of a 1200-kb genomic segment of chromosome 3p22-p21.3. DNA Res 6:37-44 (1999) PMID:10231028
Cymerman IA et al. EXOG, a novel paralog of Endonuclease G in higher eukaryotes. Nucleic Acids Res 36:1369-79 (2008) PMID:18187503
